# PTPN22
Type: protein
Organism: Homo sapiens
Identifier: Q9Y2R2
Protein name: Tyrosine-protein phosphatase non-receptor type 22

Targets:
1. PTPN22 up-regulates the activity of NLRP3 by dephosphorylation. PMID 28786745
2. PTPN22 down-regulates CBL by dephosphorylation at Ser798. PMID 10068674
3. PTPN22 down-regulates CD247 by dephosphorylation. PMID 16461343
4. PTPN22 down-regulates the activity of CD247 by dephosphorylation. PMID 16461343
5. PTPN22 down-regulates the activity of LCK by dephosphorylation at Tyr394. PMID 16461343
6. PTPN22 down-regulates LCK by dephosphorylation at Tyr394. PMID 16461343
7. PTPN22 down-regulates ZAP70 by dephosphorylation at Tyr493. PMID 16461343
8. PTPN22 down-regulates the activity of ZAP70 by dephosphorylation at Tyr493. PMID 16461343